L-histidine degradation into L-glutamate in Yersinia enterocolitica serotype O:8 / biotype 1B (strain NCTC 13174 / 8081)

Class: Amino-acid degradation

Sub-pathway: N-formimidoyl-L-glutamate from L-histidine
Step 1 of 3: Histidine ammonia-lyase, gene hutH (YE4094), UniProt A1JSW6, EC 4.3.1.3
  L-histidine = trans-urocanate + NH4(+) [RHEA:21232]
  Location: Cytoplasm
  Evidence for the pathway: by sequence model
Step 2 of 3: Urocanate hydratase, gene hutU (YE4095), UniProt A1JSW8, EC 4.2.1.49
  4-imidazolone-5-propanoate = trans-urocanate + H2O [RHEA:13101]
  Cofactors: NAD(+)
  Location: Cytoplasm
  Evidence for the pathway: by sequence model
Step 3 of 3: Imidazolonepropionase, gene hutI (YE2461), UniProt A1JS25, EC 3.5.2.7
  4-imidazolone-5-propanoate + H2O = N-formimidoyl-L-glutamate [RHEA:23660]
  Cofactors: Zn(2+), Fe(3+)
  Location: Cytoplasm
  Evidence for the pathway: by sequence model
